VIVIT peptide
Rattus norvegicus, Comparative Toxicogenomics Database, MeSH C121611

Interactions in context:
- VIVIT peptide inhibits the reaction [NGF protein results in increased expression of SERPINE1 protein] (PMID 23825664)
